Curated chemical-gene interactions, Comparative Toxicogenomics Database
Organism: Mus musculus

Interactions in context:
- LEPR affects the abundance of the compound (PMID 20567778)
- SLCO1A4 protein affects the abundance of the compound (PMID 21561886)

Effects on cell and tissue processes:
- [Benzene affects oxoacid metabolic process] which results in decreased abundance of the compound, in Serum (PMID 38866309)
- IGF2BP1 protein inhibits the reaction [[Benzene affects oxoacid metabolic process] which results in decreased abundance of the compound], in Serum (PMID 38866309)

Compound: alpha-ketoisovalerate (MeSH C001505)
